Feed-back and feed-forward control of cAMP by the ubiquitin-proteasome system (UPS)
A dynamic interface between ubiquitylation and cAMP signaling. Laura Rinaldi, et al. Front Pharmacol. 2015;6:177. PMC4559665, F2

Feed-back and feed-forward control of cAMP by the ubiquitin-proteasome system (UPS). In the burst phase, ubiquitylation of cAMP-phosphodiesterases (PDEs) through the E3 ligase SCF complex contributes to modulate cAMP levels (). R subunits undergo to proteolysis by the praja2-UPS pathway. Loss of R subunits sustains PKA signaling (). Moreover, ubiquitylation of protein phosphatases (PPs) by cullin E3 ligases (CRL3s) further modulates phosphorylation-dependent downstream signaling (). During the desensitization phase, agonist-induced ubiquitylation of both receptor and b-arrestins promotes receptor endocytosis and degradation, attenuating downstream signaling (). Gαs subunits are ubiquitylated and degraded by the UPS (). During hypoxia, Siah2-mediated ubiquitylation and proteolysis of AKAP121 modulates mitochondrial activity ().
